Curated chemical-gene interactions, Comparative Toxicogenomics Database
Organism: Homo sapiens

The compound results in increased expression of mRNA:
- ITGA2, LDLR (PMID 11545736)

The compound results in increased expression of protein:
- LDLR (PMID 11545736)

Interactions in context:
- the compound promotes the reaction [ZBTB17 protein results in increased expression of LDLR mRNA] (PMID 11545736)
- the compound promotes the reaction [ZBTB17 protein results in increased expression of LDLR protein] (PMID 11545736)

Compound: T 113242 (MeSH C436947)
